MNXR187365: reaction in the MetaNetX namespace

Reaction: H(+) + a 2-acyl-sn-glycero-3-phospholipid + a-mature-triacylated-lipoprotein = Diacylglycerol-Prolipoproteins + a glycerophospholipid
Mass and charge balanced.

The same reaction in each source database:
- ModelSEED rxn47280: Diacylglycerol-Prolipoproteins + Phosphoglycerides = H+ + 1-Lyso-phospholipids + a-mature-triacylated-lipoprotein
